HDAC9
Organism: Homo sapiens
Identifier: Q9UKV0
Protein name: Histone deacetylase 9

Regulation collected from pathway and interaction resources:
MEF2A (Myocyte-specific enhancer factor 2A) activates HDAC9 [Cui2007, HINT, HPRD, MPPI, Wang; PMID 10487761, 10748098, 10825153]
AURKB (Aurora kinase B) inhibits HDAC9 [SIGNOR, iPTMnet; PMID 22865920]
CAMK2A+CAMK2B+CAMK2D+CAMK2G complex activates HDAC9 [SPIKE; PMID 19422097]
DYRK1B (Dual specificity tyrosine-phosphorylation-regulated kinase 1B) inhibits HDAC9 [SIGNOR; PMID 15546868]
Signalling regulators without a cited paper, each activates HDAC9: CAMK1 [Cui2007, PhosphoSite, Wang, iPTMnet]; RANBP2 [Wang]; SMAD3 [Cui2007, Wang]
Signalling regulators without a cited paper, each inhibits HDAC9: CAMK1G, CAMK2B [Wang]; CTNNB1 [Cui2007, Wang]
Signalling regulators without a cited paper, each acts on HDAC9: PKN1 [PhosphoSite, iPTMnet]
AR (Androgen receptor) regulates transcription of HDAC9 [HOCOMOCO, HTRIdb, ReMap, DoRothEA confidence C; PMID 20610535]
FOXP3 (Forkhead box protein P3) regulates transcription of HDAC9 [HTRIdb; PMID 20554955]
GATA4 (Transcription factor GATA-4) represses transcription of HDAC9 [TRRUST, DoRothEA confidence D; PMID 18332107]
SALL3 (Sal-like protein 3) represses transcription of HDAC9 [TRRUST, DoRothEA confidence D; PMID 18332107]
hsa-miR-211 targets the mRNA of HDAC9 [miRTarBase; PMID 32893379]
hsa-miR-29a-5p targets the mRNA of HDAC9 [miRTarBase; PMID 26441331]
hsa-miR-3619 targets the mRNA of HDAC9 [miRTarBase; PMID 33693951]
hsa-miR-574-5p targets the mRNA of HDAC9 [miRTarBase; PMID 34976438]
24756910 inhibits HDAC9 [SIGNOR; PMID 20143778]
Small molecules without a cited paper, each acts on HDAC9: 30323, 5311, 5352062, 6918638, 6918837 [CancerDrugsDB]
Phosphorylation at Ser220 by CAMK1 [PhosphoSite]
Phosphorylation at Ser223 by CAMK1 [PhosphoSite]
Phosphorylation at Ser239 by AURKB [SIGNOR; PMID 22865920]
Phosphorylation at Ser240 by DYRK1B [SIGNOR; PMID 15546868]
Phosphorylation at Ser253 by PKN1 [PhosphoSite]
Phosphorylation at Ser256 by PKN1 [PhosphoSite]
Phosphorylation at Ser451 by CAMK1 [PhosphoSite]
Phosphorylation at Ser454 by CAMK1 [PhosphoSite]
Binding partners, no direction known: ANKRA2 [ELM, HINT; PMID 22649097, 15964851, 35044719]; BCL6 [HINT, HPRD, SPIKE; PMID 12590135, 16147992, 17145710]; CBX5 [HPRD, Wang; PMID 12242305]; CTBP1 [HPRD, SPIKE; PMID 11022042, 16713569]; ETV6 [HPRD, SPIKE; PMID 12590135]; HDAC1 [HINT, HPRD; PMID 10487760, 15711539, 12590135]; HDAC3 [HINT, HPRD, SPIKE, Wang; PMID 12590135, 15711539, 10655483, 11466315, 15194749]; HDAC4 [HPRD, SPIKE, Wang; PMID 12590135, 15194749]; HDAC5 [SPIKE, Wang; PMID 15194749]; HDAC7 [SPIKE, Wang; PMID 15194749]; NCOR1 [HPRD, SPIKE, Wang; PMID 11466315, 12590135, 16713569]; NRIP1 [HINT, Wang; PMID 15060175, 35914814]; RB1 [Cui2007, Wang]; SUMO1 [HPRD, Wang; PMID 12590135]; YWHAE [BioGRID, Lit-BM-17, SPIKE; PMID 15166223, 20936779]; YWHAQ [Cui2007, Wang]; YWHAZ [SPIKE; PMID 20936779]

Intercellular roles and location: intracellular, receptor